SEED subsystem: Sugar catabolome in Shewanella species

Functional roles, each with the reactions it catalyses.

Trehalase (EC 3.2.1.28)
  H2O + TRHL => 2 D-Glucose (rxn00007)
Aldose 1-epimerase (EC 5.1.3.3)
  D-Glucose <=> beta-D-Glucose (rxn01171)
Periplasmic beta-glucosidase (EC 3.2.1.21)
  H2O + CELB <=> 2 beta-D-Glucose (rxn00020)
Beta-hexosaminidase (EC 3.2.1.52)
  H2O + Chitobiose => 2 N-Acetyl-D-glucosamine (rxn00016)
novel N-acetylglucosamine kinase of eukaryotic type (EC 2.7.1.59)
  ATP + N-Acetyl-D-glucosamine <=> ADP + H+ + N-Acetyl-D-glucosamine 6-phosphate (rxn00892)
N-acetylglucosamine-6-phosphate deacetylase (EC 3.5.1.25)
  H2O + N-Acetyl-D-glucosamine 6-phosphate <=> Acetate + D-Glucosamine phosphate (rxn01484)
Glucosamine-6-phosphate deaminase (EC 3.5.99.6)
  H2O + D-Glucosamine phosphate <=> NH3 + D-fructose-6-phosphate (rxn00552)
Glucosamine-6-phosphate deaminase [isomerizing], alternative (EC 3.5.99.6)
  H2O + D-Glucosamine phosphate <=> NH3 + D-fructose-6-phosphate (rxn00552)
Transketolase (EC 2.2.1.1)
  D-fructose-6-phosphate + Glyceraldehyde3-phosphate <=> D-Xylulose5-phosphate + D-Erythrose4-phosphate (rxn00785)
  Glyceraldehyde3-phosphate + Sedoheptulose7-phosphate <=> ribose-5-phosphate + D-Xylulose5-phosphate (rxn01200)
Xylulose-5-phosphate phosphoketolase (EC 4.1.2.9)
  Phosphate + D-Xylulose5-phosphate => H2O + Glyceraldehyde3-phosphate + Acetylphosphate (rxn01187)
Triosephosphate isomerase (EC 5.3.1.1)
  Glyceraldehyde3-phosphate <=> Glycerone-phosphate (rxn00747)
Aerobic glycerol-3-phosphate dehydrogenase (EC 1.1.5.3)
  Glycerone-phosphate + FADH2 => FAD + Glycerol-3-phosphate (rxn00616)
  Glycerol-3-phosphate + Ubiquinone-8 => Glycerone-phosphate + Ubiquinol-8 (rxn08556)
  Glycerol-3-phosphate + Menaquinone 8 <=> Glycerone-phosphate + Menaquinol 8 (rxn08557)
  Glycerol-3-phosphate + 2-Demethylmenaquinone 8 <=> Glycerone-phosphate + 2-Demethylmenaquinol 8 (rxn08558)
Glycerol-3-phosphate dehydrogenase [NAD(P)+] (EC 1.1.1.94)
  NAD + Glycerol-3-phosphate <=> NADH + H+ + Glycerone-phosphate (rxn00611)
  NADP + Glycerol-3-phosphate <=> NADPH + H+ + Glycerone-phosphate (rxn00612)
Alpha-glucosidase (EC 3.2.1.20)
  H2O + Maltose => 2 D-Glucose (rxn00022)
Maltodextrin glucosidase (EC 3.2.1.20)
  H2O + Maltose => 2 D-Glucose (rxn00022)
PTS system, glucose-specific IIA component (EC 2.7.1.69)
  D-Glucose [outside] + Phosphoenolpyruvate [inside] => Pyruvate [inside] + D-glucose-6-phosphate [inside] (rxn05226)
PTS system, glucose-specific IIB component (EC 2.7.1.69)
  D-Glucose [outside] + Phosphoenolpyruvate [inside] => Pyruvate [inside] + D-glucose-6-phosphate [inside] (rxn05226)
PTS system, glucose-specific IIC component (EC 2.7.1.69)
  D-Glucose [outside] + Phosphoenolpyruvate [inside] => Pyruvate [inside] + D-glucose-6-phosphate [inside] (rxn05226)
Phosphocarrier protein of PTS system
  Phosphoenolpyruvate [inside] + TRHL [outside] => Pyruvate [inside] + Trehalose 6-phosphate [inside] (rxn02005)
  D-Glucose [outside] + Phosphoenolpyruvate [inside] => Pyruvate [inside] + D-glucose-6-phosphate [inside] (rxn05226)
  Phosphoenolpyruvate [inside] + N-Acetyl-D-glucosamine [outside] <=> Pyruvate [inside] + N-Acetyl-D-glucosamine 6-phosphate [inside] (rxn05485)
  Phosphoenolpyruvate [inside] + Ursin [outside] => Pyruvate [inside] + Arbutin-6P [inside] (rxn05501)
  Phosphoenolpyruvate [inside] + D-Fructose [outside] => Pyruvate [inside] + D-fructose-1-phosphate [inside] (rxn05560)
  Phosphoenolpyruvate [inside] + Dulcose [outside] <=> Pyruvate [inside] + Galactitol 1-phosphate [inside] (rxn05567)
  Phosphoenolpyruvate [inside] + GLUM [outside] <=> Pyruvate [inside] + D-Glucosamine phosphate [inside] (rxn05569)
  Phosphoenolpyruvate [inside] + Maltose [outside] => Pyruvate [inside] + maltose-6-phosphate [inside] (rxn05607)
  Phosphoenolpyruvate [inside] + D-Mannose [outside] => Pyruvate [inside] + D-mannose-6-phosphate [inside] (rxn05610)
  Phosphoenolpyruvate [inside] + D-Mannitol [outside] => Pyruvate [inside] + D-mannitol, 1-(dihydrogenphosphate) [inside] (rxn05617)
  Phosphoenolpyruvate [inside] + Salicin [outside] => Pyruvate [inside] + Salicin-6P [inside] (rxn05647)
  Phosphoenolpyruvate [inside] + Sucrose [outside] <=> Pyruvate [inside] + 6-Phosphosucrose [inside] (rxn05655)
  Phosphoenolpyruvate [inside] + Sorbitol [outside] => Pyruvate [inside] + D-glucitol 6-phosphate [inside] (rxn10184)
Phosphoenolpyruvate-protein phosphotransferase of PTS system (EC 2.7.3.9)
  Phosphoenolpyruvate [inside] + TRHL [outside] => Pyruvate [inside] + Trehalose 6-phosphate [inside] (rxn02005)
  D-Glucose [outside] + Phosphoenolpyruvate [inside] => Pyruvate [inside] + D-glucose-6-phosphate [inside] (rxn05226)
  Phosphoenolpyruvate [inside] + N-Acetyl-D-glucosamine [outside] <=> Pyruvate [inside] + N-Acetyl-D-glucosamine 6-phosphate [inside] (rxn05485)
  Phosphoenolpyruvate [inside] + Ursin [outside] => Pyruvate [inside] + Arbutin-6P [inside] (rxn05501)
  Phosphoenolpyruvate [inside] + D-Fructose [outside] => Pyruvate [inside] + D-fructose-1-phosphate [inside] (rxn05560)
  Phosphoenolpyruvate [inside] + Dulcose [outside] <=> Pyruvate [inside] + Galactitol 1-phosphate [inside] (rxn05567)
  Phosphoenolpyruvate [inside] + GLUM [outside] <=> Pyruvate [inside] + D-Glucosamine phosphate [inside] (rxn05569)
  Phosphoenolpyruvate [inside] + Maltose [outside] => Pyruvate [inside] + maltose-6-phosphate [inside] (rxn05607)
  Phosphoenolpyruvate [inside] + D-Mannose [outside] => Pyruvate [inside] + D-mannose-6-phosphate [inside] (rxn05610)
  Phosphoenolpyruvate [inside] + D-Mannitol [outside] => Pyruvate [inside] + D-mannitol, 1-(dihydrogenphosphate) [inside] (rxn05617)
  Phosphoenolpyruvate [inside] + Salicin [outside] => Pyruvate [inside] + Salicin-6P [inside] (rxn05647)
  Phosphoenolpyruvate [inside] + Sucrose [outside] <=> Pyruvate [inside] + 6-Phosphosucrose [inside] (rxn05655)
  Phosphoenolpyruvate [inside] + Sorbitol [outside] => Pyruvate [inside] + D-glucitol 6-phosphate [inside] (rxn10184)
Phosphoenolpyruvate synthase (EC 2.7.9.2)
  H2O + ATP + Pyruvate <=> Phosphate + AMP + Phosphoenolpyruvate + 2 H+ (rxn00147)
Pyruvate kinase (EC 2.7.1.40)
  ATP + Pyruvate <=> ADP + Phosphoenolpyruvate + H+ (rxn00148)
N-acetylmannosamine-6-phosphate 2-epimerase (EC 5.1.3.9)
  N-Acetyl-D-glucosamine 6-phosphate <=> N-Acetylmannosamine 6-phosphate (rxn01506)
N-acetylmannosamine kinase (EC 2.7.1.60)
  ATP + N-Acetyl-D-mannosamine <=> ADP + H+ + N-Acetylmannosamine 6-phosphate (rxn01951)
UDP-glucose 4-epimerase (EC 5.1.3.2)
  UDP-glucose <=> UDP-galactose (rxn00214)
  UDP-N-acetylglucosamine <=> UDP-N-acetyl-D-galactosamine (rxn00295)
Galactose-1-phosphate uridylyltransferase (EC 2.7.7.10)
  UTP + H+ + D-Galactose 1-phosphate <=> PPi + UDP-galactose (rxn00355)
2-dehydro-3-deoxyphosphogluconate aldolase (EC 4.1.2.14)
  4-Hydroxy-2-oxoglutarate <=> Pyruvate + Glyoxalate (rxn00328)
  2-Keto-3-deoxy-6-phosphogluconate <=> Pyruvate + Glyceraldehyde3-phosphate (rxn03884)
N-acetylneuraminate lyase (EC 4.1.3.3)
  Neu5Ac <=> Pyruvate + N-Acetyl-D-mannosamine (rxn01322)
NAD-dependent glyceraldehyde-3-phosphate dehydrogenase (EC 1.2.1.12)
  NAD + Phosphate + Glyceraldehyde3-phosphate <=> NADH + H+ + 1,3-Bisphospho-D-glycerate (rxn00781)
  H2O + NAD + D-Erythrose4-phosphate => NADH + 2 H+ + 4-Phosphoerythronate (rxn01331)
Phosphoglycerate kinase (EC 2.7.2.3)
  ATP + 3-Phosphoglycerate <=> ADP + 1,3-Bisphospho-D-glycerate (rxn01100)
Enolase (EC 4.2.1.11)
  2-Phospho-D-glycerate <=> H2O + Phosphoenolpyruvate (rxn00459)
Fructose-1,6-bisphosphatase, type I (EC 3.1.3.11)
  H2O + D-fructose-1,6-bisphosphate => Phosphate + D-fructose-6-phosphate (rxn00549)
Fructokinase (EC 2.7.1.4)
  ATP + D-Fructose <=> ADP + H+ + D-fructose-6-phosphate (rxn00547)
Glucose-6-phosphate isomerase (EC 5.3.1.9)
  D-glucose-6-phosphate <=> D-fructose-6-phosphate (rxn00558)
  D-glucose-6-phosphate <=> beta-D-Glucose 6-phosphate (rxn01977)
  beta-D-Glucose 6-phosphate <=> D-fructose-6-phosphate (rxn02380)
Transaldolase (EC 2.2.1.2)
  Glyceraldehyde3-phosphate + Sedoheptulose7-phosphate <=> D-fructose-6-phosphate + D-Erythrose4-phosphate (rxn01333)
Glycerol kinase (EC 2.7.1.30)
  ATP + Glycerol <=> ADP + H+ + Glycerol-3-phosphate (rxn00615)
Multiple polyol-specific dehydrogenase (EC 1.1.1.-)
  NAD + D-Mannitol <=> NADH + H+ + D-Fructose (rxn00629)
Glycerol dehydrogenase (EC 1.1.1.6)
  NAD + Glycerol <=> NADH + H+ + Glycerone (rxn00762)
Beta-galactosidase (EC 3.2.1.23)
  H2O + LACT => D-Glucose + Galactose (rxn00816)
Galactokinase (EC 2.7.1.6)
  ATP + Galactose <=> ADP + H+ + D-Galactose 1-phosphate (rxn00808)
Fructokinase in mannoside utilization gene cluster (EC 2.7.1.4)
  ATP + D-Mannose <=> ADP + H+ + D-mannose-6-phosphate (rxn00975)
Glycerate kinase (EC 2.7.1.31)
  ATP + Glycerate <=> ADP + H+ + 3-Phosphoglycerate (rxn01102)
2,3-bisphosphoglycerate-independent phosphoglycerate mutase (EC 5.4.2.1)
  2-Phospho-D-glycerate <=> 3-Phosphoglycerate (rxn01106)
Ribulokinase (EC 2.7.1.16)
  ATP + D-Ribulose <=> ADP + H+ + D-Ribulose5-phosphate (rxn01114)
  ATP + L-Ribulose <=> ADP + H+ + L-ribulose-5-phosphate (rxn01763)
Ribulose-phosphate 3-epimerase (EC 5.1.3.1)
  D-Ribulose5-phosphate <=> D-Xylulose5-phosphate (rxn01116)
Xylulose kinase (EC 2.7.1.17)
  ATP + D-Lyxulose <=> ADP + H+ + D-Xylulose5-phosphate (rxn01199)
Ribose 5-phosphate isomerase A (EC 5.3.1.6)
  ribose-5-phosphate <=> D-Ribulose5-phosphate (rxn00777)
6-phosphogluconate dehydrogenase, decarboxylating (EC 1.1.1.44)
  NADP + 6-Phospho-D-gluconate <=> NADPH + CO2 + D-Ribulose5-phosphate (rxn01115)
  NAD + 6-Phospho-D-gluconate <=> NADH + CO2 + D-Ribulose5-phosphate (rxn11040)
2-dehydro-3-deoxygluconate kinase (EC 2.7.1.45)
  ATP + 2-keto-3-deoxygluconate <=> ADP + H+ + 2-Keto-3-deoxy-6-phosphogluconate (rxn01123)
Trehalose phosphorylase (EC 2.4.1.64)
  Phosphate + Maltose <=> D-Glucose + beta-D-Glucose 1-phosphate (rxn01132)
  Phosphate + TRHL <=> D-Glucose + beta-D-Glucose 1-phosphate (rxn01966)
Beta-phosphoglucomutase (EC 5.4.2.6)
  beta-D-Glucose 1-phosphate <=> beta-D-Glucose 6-phosphate (rxn01967)
Glucose-6-phosphate 1-dehydrogenase (EC 1.1.1.49)
  NADP + D-glucose-6-phosphate <=> NADPH + H+ + 6-phospho-D-glucono-1-5-lactone (rxn00604)
  NADP + beta-D-Glucose 6-phosphate <=> NADPH + H+ + 6-phospho-D-glucono-1-5-lactone (rxn01975)
6-phosphogluconolactonase (EC 3.1.1.31), eukaryotic type
  H2O + 6-phospho-D-glucono-1-5-lactone => H+ + 6-Phospho-D-gluconate (rxn01476)
Phosphogluconate dehydratase (EC 4.2.1.12)
  6-Phospho-D-gluconate => H2O + 2-Keto-3-deoxy-6-phosphogluconate (rxn01477)
Purine nucleoside phosphorylase (EC 2.4.2.1)
  Phosphate + Adenosine <=> Adenine + Ribose 1-phosphate (rxn01138)
  Phosphate + Inosine <=> HYXN + Ribose 1-phosphate (rxn01358)
  Phosphate + Deoxyguanosine <=> Guanine + deoxyribose-1-phosphate (rxn01446)
  Phosphate + Guanosine <=> Guanine + Ribose 1-phosphate (rxn01548)
  Phosphate + N-Ribosylnicotinamide <=> H+ + Nicotinamide + Ribose 1-phosphate (rxn01646)
  Phosphate + Nicotinate D-ribonucleoside <=> H+ + Niacin + Ribose 1-phosphate (rxn01647)
  Phosphate + Xanthosine <=> XAN + Ribose 1-phosphate (rxn01649)
  Phosphate + Deoxyuridine <=> Uracil + deoxyribose-1-phosphate (rxn01799)
  Phosphate + Deoxyadenosine <=> Adenine + deoxyribose-1-phosphate (rxn01859)
  Phosphate + Deoxyinosine <=> HYXN + deoxyribose-1-phosphate (rxn01985)
Phosphopentomutase (EC 5.4.2.7)
  Ribose 1-phosphate <=> ribose-5-phosphate (rxn00778)
  deoxyribose-1-phosphate <=> deoxyribose-5-phosphate (rxn01986)
Ribokinase (EC 2.7.1.15)
  ATP + D-Ribose <=> ADP + H+ + ribose-5-phosphate (rxn00772)
  ADP + H+ + deoxyribose-5-phosphate <=> ATP + Thyminose (rxn01987)
Thymidine phosphorylase (EC 2.4.2.4)
  Phosphate + Thymidine <=> Thymine + deoxyribose-1-phosphate (rxn01146)
Deoxyribose-phosphate aldolase (EC 4.1.2.4)
  deoxyribose-5-phosphate <=> Acetaldehyde + Glyceraldehyde3-phosphate (rxn00784)
Gluconokinase (EC 2.7.1.12)
  ATP + GLCN <=> ADP + H+ + 6-Phospho-D-gluconate (rxn01275)
L-arabinose isomerase (EC 5.3.1.4)
  L-Arabinose <=> L-Ribulose (rxn01292)
L-ribulose-5-phosphate 4-epimerase (EC 5.1.3.4)
  L-ribulose-5-phosphate <=> D-Xylulose5-phosphate (rxn04082)
Xylitol dehydrogenase (EC 1.1.1.9)
  NAD + Xylitol <=> NADH + H+ + D-Lyxulose (rxn01385)
L-arabinolactonase (EC 3.1.1.15)
  H2O + L-Arabinono-1,4-lactone => H+ + L-Arabinonate (rxn01830)
L-arabonate dehydratase (EC 4.2.1.25)
  L-Arabinonate => H2O + 2-Dehydro-3-deoxy-D-pentonate (rxn01828)
Alpha-galactosidase (EC 3.2.1.22)
  H2O + Melibiose => D-Glucose + Galactose (rxn00817)
  H2O + Melitose <=> Sucrose + Galactose (rxn00818)
  H2O + Stachyose <=> Galactose + Melitose (rxn02596)
  H2O + Manninotriose <=> Galactose + Melibiose (rxn03838)
Sucrose phosphorylase (EC 2.4.1.7)
  Phosphate + Sucrose <=> D-Fructose + Glucose-1-phosphate (rxn00577)
Ribose ABC transport system, ATP-binding protein RbsA (TC 3.A.1.2.1)
  H2O [inside] + ATP [inside] + D-Ribose [outside] => ADP [inside] + Phosphate [inside] + H+ [inside] + D-Ribose [inside] (rxn05160)
  H2O [inside] + ATP [inside] + Thyminose [outside] => ADP [inside] + Phosphate [inside] + H+ [inside] + Thyminose [inside] (rxn05549)
  H2O [inside] + ATP [inside] + D-Ribose [inside] => ADP [inside] + Phosphate [inside] + H+ [inside] + D-Ribose [outside] (rxn05644)
Ribose ABC transport system, high affinity permease RbsD (TC 3.A.1.2.1)
  H2O [inside] + ATP [inside] + D-Ribose [outside] => ADP [inside] + Phosphate [inside] + H+ [inside] + D-Ribose [inside] (rxn05160)
  H2O [inside] + ATP [inside] + Thyminose [outside] => ADP [inside] + Phosphate [inside] + H+ [inside] + Thyminose [inside] (rxn05549)
  H2O [inside] + ATP [inside] + D-Ribose [inside] => ADP [inside] + Phosphate [inside] + H+ [inside] + D-Ribose [outside] (rxn05644)
Ribose ABC transport system, periplasmic ribose-binding protein RbsB (TC 3.A.1.2.1)
  H2O [inside] + ATP [inside] + D-Ribose [outside] => ADP [inside] + Phosphate [inside] + H+ [inside] + D-Ribose [inside] (rxn05160)
  H2O [inside] + ATP [inside] + Thyminose [outside] => ADP [inside] + Phosphate [inside] + H+ [inside] + Thyminose [inside] (rxn05549)
  H2O [inside] + ATP [inside] + D-Ribose [inside] => ADP [inside] + Phosphate [inside] + H+ [inside] + D-Ribose [outside] (rxn05644)
Ribose ABC transport system, permease protein RbsC (TC 3.A.1.2.1)
  H2O [inside] + ATP [inside] + D-Ribose [outside] => ADP [inside] + Phosphate [inside] + H+ [inside] + D-Ribose [inside] (rxn05160)
  H2O [inside] + ATP [inside] + Thyminose [outside] => ADP [inside] + Phosphate [inside] + H+ [inside] + Thyminose [inside] (rxn05549)
  H2O [inside] + ATP [inside] + D-Ribose [inside] => ADP [inside] + Phosphate [inside] + H+ [inside] + D-Ribose [outside] (rxn05644)
PTS system, mannose-specific IIA component (EC 2.7.1.69)
  Phosphoenolpyruvate [inside] + D-Mannose [outside] => Pyruvate [inside] + D-mannose-6-phosphate [inside] (rxn05610)
PTS system, mannose-specific IIB component (EC 2.7.1.69)
  Phosphoenolpyruvate [inside] + D-Mannose [outside] => Pyruvate [inside] + D-mannose-6-phosphate [inside] (rxn05610)
PTS system, mannose-specific IIC component (EC 2.7.1.69)
  Phosphoenolpyruvate [inside] + D-Mannose [outside] => Pyruvate [inside] + D-mannose-6-phosphate [inside] (rxn05610)
PTS system, mannose-specific IID component (EC 2.7.1.69)
  Phosphoenolpyruvate [inside] + D-Mannose [outside] => Pyruvate [inside] + D-mannose-6-phosphate [inside] (rxn05610)

Class: Experimental Subsystems